beta-mannan degradation locus of Roseburia intestinalis (PUL0099)

Experimentally studied polysaccharide utilization locus (dbCAN-PUL).
Substrate: beta-mannan
Direction: degradation
Organism: Roseburia intestinalis
Genome: NZ_GG692727.1, 64567-74095
Loci: ROSINTL182_RS11930-ROSINTL182_RS11940 (ROSINTL182_07683-ROSINTL182_07685)
Evidence: RNA-Seq, substrate binding assay, enzyme activity assay, mass spectrometry
PMID: 30796211
CAZyme families: CBM27|GH26|CBM23,GH3
Paper: The human gut Firmicute Roseburia intestinalis is a primary degrader of dietary beta-mannans. 30796211, Nat Commun. 2019 Feb 22;10(1):905. doi: 10.1038/s41467-019-08812-y.

beta-Mannans are plant cell wall polysaccharides that are commonly found in human diets. However, a mechanistic understanding into the key populations that degrade this glycan is absent, especially for the dominant Firmicutes phylum. Here, we show that the prominent butyrate-producing Firmicute Roseburia intestinalis expresses two loci conferring metabolism of beta-mannans. We combine multi-"omic" analyses and detailed biochemical studies to comprehensively characterize loci-encoded proteins that are involved in beta-mannan capturing, importation, de-branching and degradation into monosaccharides. In mixed cultures, R. intestinalis shares the available beta-mannan with Bacteroides ovatus, demonstrating that the apparatus allows coexistence in a competitive environment. In murine experiments, beta-mannan selectively promotes beneficial gut bacteria, exemplified by increased R. intestinalis, and reduction of mucus-degraders. Our findings highlight that R. intestinalis is a primary degrader of this dietary fiber and that this metabolic capacity could be exploited to selectively promote key members of the healthy microbiota using beta-mannan-based therapeutic interventions.

Genes in order:

ROSINTL182_RS11930, 1-3927 (-): CAZyme, CBM27 + GH26 + CBM23
ROSINTL182_RS11935, 4120-6924 (-): CAZyme, GH3
ROSINTL182_RS11940, 7112-9529 (-): CAZyme, GH3